MNXR181627: alcohol dehydrogenase [NAD(P)+]

Reaction: NADH + (2E)-geranial = (4S)-(+)-ipsdienol + NAD(+)
Not balanced or not checked.
Compounds:
- NADH (MNXM10; chebi:57945), C21H27N7O14P2, charge -2, SMILES NC(=O)C1=CN([C@@H]2O[C@H](COP(=O)([O-])OP(=O)([O-])OC[C@H]3O[C@@H](N4C=NC5=C4N=CN=C5N)[C@H](O)[C@@H]3O)[C@@H](O)[C@H]2O)C=CC1
- (2E)-geranial (MNXM1368412; chebi:16980), C10H16O, charge 0, SMILES CC(C)=CCC/C(C)=C/C=O
- (4S)-(+)-ipsdienol (MNXM30303; metacycM:CPD-8834), C10H16O, charge 0, SMILES C=CC(=C)C[C@H](O)C=C(C)C
- NAD(+) (MNXM8; chebi:57540), C21H26N7O14P2, charge -1, SMILES NC(=O)C1=CC=C[N+]([C@@H]2O[C@H](COP(=O)([O-])OP(=O)([O-])OC[C@H]3O[C@@H](N4C=NC5=C4N=CN=C5N)[C@H](O)[C@@H]3O)[C@@H](O)[C@H]2O)=C1
EC numbers: 1.1.1.71 (alcohol dehydrogenase [NAD(P)(+)])

The same reaction in each source database:
- ModelSEED rxn36301 (alcohol dehydrogenase [NAD(P)+]; ALCOHOL-DEHYDROGENASE-NADP+-RXN.c.metaexp.CPD-8834_GERANIAL_NAD_NADH; alcohol dehydrogenase [NAD(P)]; alcohol:NAD(P)+ oxidoreductase; aldehyde reductase (NADPH/NADH); retinal reductase): NAD + H+ + (-)-ipsdienol = NADH + Geranial
